# heme-binding protein
KEGG ortholog K20467

## Functional classification
- KEGG Orthology (KO) > Not Included in Pathway or Brite > Unclassified: signaling and cellular processes > Others

## Genes in model organisms
- Mycobacterium tuberculosis H37Rv: Rv0203

## References
- Owens CP et al. Characterization of heme ligation properties of Rv0203, a secreted heme binding protein involved in Mycobacterium tuberculosis heme uptake. Biochemistry 51:1518-31 (2012) PMID:22283334
